NOSIP: pathway-derived functional interactions
Reactome functional interaction network. Organism: Homo sapiens.

- NOSIP acts on [catalysis, same complex, shared input] NOS3.